Ortholog: reticulon-like protein
KEGG ortholog K28992
Symbol: RTN

## Pathways
Peroxisome - yeast (map04149)
